# Peptidases and Inhibitors (part 2 of 2)
KEGG BRITE hierarchy ko01002

Metallo peptidases:
  K14213 PEPD; Xaa-Pro dipeptidase [EC:3.4.13.9]
  K01271 pepQ; Xaa-Pro dipeptidase [EC:3.4.13.9]
  K28940 pepQ; Xaa-Pro dipeptidase [EC:3.4.13.9]
  K01262 pepP; Xaa-Pro aminopeptidase [EC:3.4.11.9]
  K14208 XPNPEP2; Xaa-Pro aminopeptidase 2 [EC:3.4.11.9]
  K18573 ICP55; intermediate cleaving peptidase 55 [EC:3.4.11.26]
  K08326 ypdF; aminopeptidase [EC:3.4.11.-]
Family M26
  K01390 iga; IgA-specific metalloendopeptidase [EC:3.4.24.13]
  K08643 zmpB; zinc metalloprotease ZmpB [EC:3.4.24.-]
Family M27
  K08644 tetX; tentoxilysin [EC:3.4.24.68]
  K06011 boNT; botulinum neurotoxin [EC:3.4.24.69]
Family M28: aminopeptidase Y family
  K01264 APE3; aminopeptidase Y [EC:3.4.11.15]
  K05994 E3.4.11.10; bacterial leucyl aminopeptidase [EC:3.4.11.10]
  K19702 E3.4.11.24; aminopeptidase S [EC:3.4.11.24]
  K09612 iap; alkaline phosphatase isozyme conversion protein [EC:3.4.11.-]
  K28939 lap, lpqL; leucyl aminopeptidase [EC:3.4.11.1]
  K19701 ywaD; aminopeptidase YwaD [EC:3.4.11.6 3.4.11.10]
  K14592 FOLH1, GCPII; glutamate carboxypeptidase II (folate hydrolase 1) [EC:3.4.17.21]
  K01301 NAALAD; N-acetylated-alpha-linked acidic dipeptidase [EC:3.4.17.21]
  K01302 CPQ; carboxypeptidase Q [EC:3.4.17.-]
  K06503 TFRC, CD71; transferrin receptor
  K23910 TFR2; transferrin receptor protein 2
  K00683 QPCT; glutaminyl-peptide cyclotransferase [EC:2.3.2.5]
  K26499 NCLN; BOS complex subunit NCLN
Family M29: aminopeptidase T family
  K19689 ampS, pepS, ampT; aminopeptidase [EC:3.4.11.-]
Family M32: carboxypeptidase Taq family
  K01299 E3.4.17.19; carboxypeptidase Taq [EC:3.4.17.19]
Family M34: anthrax lethal factor family
  K08645 lef; anthrax lethal toxin endopeptidase [EC:3.4.24.83]
  K20109 zmp1; Pro-Pro endopeptidase [EC:3.4.24.89]
Family M35: deuterolysin family
  K19305 NPII; deuterolysin [EC:3.4.24.39]
  K08646 MEP; peptidyl-Lys metalloendopeptidase [EC:3.4.24.20]
Family M36: fungalysin family
  K01417 MEP; extracellular elastinolytic metalloproteinase [EC:3.4.24.-]
Family M38: beta-aspartyl dipeptidase family
  K01305 iadA; beta-aspartyl-dipeptidase (metallo-type) [EC:3.4.19.-]
  K11540 CAD; carbamoyl-phosphate synthase / aspartate carbamoyltransferase / dihydroorotase [EC:6.3.5.5 2.1.3.2 3.5.2.3]
Family M41: FtsH endopeptidase family
  K03798 ftsH, hflB; cell division protease FtsH [EC:3.4.24.-]
  K08956 AFG3; AFG3 family protein [EC:3.4.24.-]
  K08955 YME1L1, YME1; ATP-dependent metalloprotease [EC:3.4.24.-]
  K09552 SPG7; spastic paraplegia 7 [EC:3.4.24.-]
Family M42: glutamyl aminopeptidase family
  K01261 pepA; glutamyl aminopeptidase [EC:3.4.11.7]
  K18530 frvX; putative aminopeptidase FrvX [EC:3.4.11.-]
  K20608 tet; tetrahedral aminopeptidase [EC:3.4.11.-]
  K20609 sgcX; putative aminopeptidase [EC:3.4.11.-]
  K01269 yhfE; aminopeptidase [EC:3.4.11.-]
Family M43: cytophagalysin family
  K07762 PAPPA; pappalysin-1 [EC:3.4.24.79]
  K08647 PAPPA2; pappalysin-2 [EC:3.4.24.-]
Family M44
  K25978 G1L; Poxviridae metalloendopeptidase G1 [EC:3.4.24.-]
Family M48: Ste24 endopeptidase family
  K06013 STE24; STE24 endopeptidase [EC:3.4.24.84]
  K03799 htpX; heat shock protein HtpX [EC:3.4.24.-]
  K23010 OMA1; metalloendopeptidase OMA1, mitochondrial [EC:3.4.24.-]
  K07387 K07387; metalloprotease [EC:3.4.24.-]
  K01423 bepA; beta-barrel assembly-enhancing protease [EC:3.4.-.-]
Family M49: dipeptidyl-peptidase III family
  K01277 DPP3; dipeptidyl-peptidase III [EC:3.4.14.4]
Family M50: S2P protease family
  K07765 MBTPS2; S2P endopeptidase [EC:3.4.24.85]
  K06402 spoIVFB; stage IV sporulation protein FB [EC:3.4.24.-]
  K11749 rseP; regulator of sigma E protease [EC:3.4.24.-]
  K25380 EGY; zinc metalloprotease EGY, chloroplastic [EC:3.4.24.-]
  K16922 yydH; putative peptide zinc metalloprotease protein
Family M54
  K06974 amzA, AMZ2, AMZ1; archaemetzincin [EC:3.4.-.-]
Family M55: DppA aminopeptidase family
  K16203 dppA1; D-amino peptidase [EC:3.4.11.-]
Family M56
  K02172 blaR1; bla regulator protein blaR1
  K02547 mecR1; methicillin resistance protein
Family M67
  K03030 PSMD14, RPN11, POH1; 26S proteasome regulatory subunit N11
  K09613 COPS5, CSN5; COP9 signalosome complex subunit 5 [EC:3.4.-.-]
  K11867 STAMBPL1; AMSH-like protease [EC:3.4.19.12]
  K11864 BRCC3, BRCC36; BRCA1/BRCA2-containing complex subunit 3 [EC:3.4.19.-]
  K11865 MYSM1; histone H2A deubiquitinase [EC:3.4.19.-]
  K11866 STAMBP, AMSH; STAM-binding protein [EC:3.4.19.12]
  K20110 JAMM1; desampylase [EC:3.4.19.15]
Family M72
  K23743 E3.4.24.33; peptidyl-Asp metalloendopeptidase [EC:3.4.24.33]
Family M73
  K06336 tasA, cotN; spore coat-associated protein N
Family M74
  K07261 mepA; penicillin-insensitive murein DD-endopeptidase [EC:3.4.24.-]
Family M80
  K22685 WSS1; DNA-dependent metalloprotease WSS1 [EC:3.4.24.-]
Family M82
  K24131 prsW; protease PrsW [EC:3.4.-.-]
Family M85
  K23655 nleC; T3SS secreted effector NleC
  K23941 pipA, gogA, gtgA; PipA/GogA/GtgA family effector protease
Family M88
  K21429 impA; immunomodulating metalloprotease
Family M90
  K09933 mtfA; MtfA peptidase
Family M98
  K27948 TCAF; TRPM8 channel-associated factor

Asparagine peptide lyases:
Family N1
  K26802 alpha; Alphanodavirus capsid protein alpha [EC:3.4.23.44]
Family N8
  K25928 VP0; Enterovirus capsid protein VP0

Mixed peptidases:
Family P1: DmpA aminopeptidase family
  K01266 dmpA, dap; D-aminopeptidase [EC:3.4.11.19]
  K20750 bapA; beta-peptidyl aminopeptidase [EC:3.4.11.25]
Family P2
  K08460 ADGRA1, GPR123; adhesion G protein-coupled receptor A1
  K08461 ADGRA2, GPR124; adhesion G protein-coupled receptor A2
  K08462 ADGRA3, GPR125; adhesion G protein-coupled receptor A3
  K04596 ADGRB1, BAI1; adhesion G protein-coupled receptor B1
  K04597 ADGRB2, BAI2; adhesion G protein-coupled receptor B2
  K04598 ADGRB3, BAI3; adhesion G protein-coupled receptor B3
  K08465 ADGRD1, GPR133; adhesion G-protein coupled receptor D1
  K08466 ADGRD2, GPR144; adhesion G-protein coupled receptor D2
  K04591 ADGRE1, EMR1; adhesion G protein-coupled receptor E1
  K08443 ADGRE2, EMR2, CD312; adhesion G protein-coupled receptor E2
  K08444 ADGRE3, EMR3; adhesion G protein-coupled receptor E3
  K08445 ADGRE4, EMR4; adhesion G protein-coupled receptor E4
  K08446 ADGRE5, CD97; CD97 antigen
  K08453 ADGRF1, GPR110; adhesion G-protein coupled receptor F1
  K08454 ADGRF2, GPR111; adhesion G-protein coupled receptor F2
  K08456 ADGRF3, GPR113; adhesion G-protein coupled receptor F3
  K08457 ADGRF4, GPR115; adhesion G-protein coupled receptor F4
  K08458 ADGRF5, GPR116; adhesion G-protein coupled receptor F5
  K08450 ADGRG1, GPR56; adhesion G-protein coupled receptor G1
  K08451 ADGRG2, GPR64; adhesion G-protein coupled receptor G2
  K08452 ADGRG3, GPR97; adhesion G-protein coupled receptor G3
  K08455 ADGRG4, GPR112; adhesion G-protein coupled receptor G4
  K08459 ADGRG5, GPR114; adhesion G-protein coupled receptor G5
  K08463 ADGRG6, GPR126; adhesion G-protein coupled receptor G6
  K08464 ADGRG7, GPR128; adhesion G-protein coupled receptor G7
  K04592 ADGRL1, LPHN1; adhesion G protein-coupled receptor L1
  K04593 ADGRL2, LPHN2; adhesion G protein-coupled receptor L2
  K04594 ADGRL3, LPHN3; adhesion G protein-coupled receptor L3
  K04595 ADGRL4, ELTD1; adhesion G protein-coupled receptor L4
  K18263 ADGRV1, GPR98, USH2C; adhesion G-protein coupled receptor V1
  K04600 CELSR1; cadherin EGF LAG seven-pass G-type receptor 1
  K04601 CELSR2; cadherin EGF LAG seven-pass G-type receptor 2
  K04602 CELSR3; cadherin EGF LAG seven-pass G-type receptor 3

Serine peptidases:
Family S1: chymotrypsin family
  K01310 CTRB; chymotrypsin [EC:3.4.21.1]
  K08661 MCPT1; mast cell peptidase 1 [EC:3.4.21.-]
  K08662 MCPT2; mast cell peptidase 2 [EC:3.4.21.-]
  K01340 E3.4.21.59; tryptase [EC:3.4.21.59]
  K09614 CORIN; atrial natriuretic peptide-converting enzyme [EC:3.4.21.-]
  K01362 OVCH; ovochymase [EC:3.4.21.-]
  K20111 OVCH2; oviductin [EC:3.4.21.120]
  K09615 TPSG1; tryptase gamma 1 [EC:3.4.21.-]
  K08648 HABP2; hyaluronan binding protein 2 [EC:3.4.21.-]
  K20751 E3.4.21.99; spermosin [EC:3.4.21.99]
  K20752 E3.4.21.49; hypodermin C [EC:3.4.21.49]
  K01312 PRSS1_2_3; trypsin [EC:3.4.21.4]
  K01316 TMPRSS15, PRSS7; enterokinase [EC:3.4.21.9]
  K08664 PRSS8; prostasin [EC:3.4.21.-]
  K09624 PRSS12; neurotrypsin [EC:3.4.21.-]
  K09625 PRSS21; testisin [EC:3.4.21.-]
  K09626 PRSS22, BSSP4; brain-specific serine protease 4 [EC:3.4.21.-]
  K09628 PRSS27; serine protease 27 [EC:3.4.21.-]
  K09629 PRSS33; serine protease 33 [EC:3.4.21.-]
  K09630 PRSS36; polyserase 2 [EC:3.4.21.-]
  K27621 PRSS41; serine protease 41
  K27623 PRSS48; serine protease 48 [EC:3.4.21.-]
  K25708 PRSS53; serine protease 53 [EC:3.4.21.-]
  K23440 PRSS56; serine protease 56 [EC:3.4.21.-]
  K23011 PRSS57, NSP4; serine protease 57 [EC:3.4.21.-]
  K22367 PRSS58; serine protease 58 [EC:3.4.21.-]
  K01327 ELANE; leukocyte elastase [EC:3.4.21.37]
  K01319 CTSG; cathepsin G [EC:3.4.21.20]
  K01350 PRTN3; myeloblastin [EC:3.4.21.76]
  K01352 GZMA; granzyme A [EC:3.4.21.78]
  K01353 GZMB; granzyme B [EC:3.4.21.79]
  K09616 GZMH, CTSGL2; granzyme H (cathepsin G-like 2) [EC:3.4.21.-]
  K08663 GZMK; granzyme K [EC:3.4.21.-]
  K08649 GZMM; granzyme M [EC:3.4.21.-]
  K01329 CMA1; chymase [EC:3.4.21.39]
  K01326 CELA1; pancreatic elastase I [EC:3.4.21.36]
  K01346 CELA2; pancreatic elastase II [EC:3.4.21.71]
  K01345 CELA3; pancreatic endopeptidase E [EC:3.4.21.70]
  K01311 CTRC; chymotrypsin C [EC:3.4.21.2]
  K01325 KLK1_2; tissue kallikrein [EC:3.4.21.35]
  K01324 KLKB1; plasma kallikrein [EC:3.4.21.34]
  K01351 KLK3, PSA; semenogelase [EC:3.4.21.77]
  K08666 KLK4, PRSS17; kallikrein 4 [EC:3.4.21.-]
  K09617 KLK5; kallikrein 5 [EC:3.4.21.-]
  K08667 KLK6, PRSS9; kallikrein 6 [EC:3.4.21.-]
  K08668 KLK7, PRSS6; kallikrein 7 [EC:3.4.21.117]
  K08650 KLK8, PRSS19; kallikrein 8 [EC:3.4.21.118]
  K09618 KLK9; kallikrein 9 [EC:3.4.21.-]
  K09619 KLK10, PRSSL1; kallikrein 10 [EC:3.4.21.-]
  K09620 KLK11, PRSS20; kallikrein 11 [EC:3.4.21.-]
  K09621 KLK12; kallikrein 12 [EC:3.4.21.-]
  K09463 KLK13; kallikrein 13 [EC:3.4.21.119]
  K09622 KLK14; kallikrein 14 [EC:3.4.21.-]
  K09623 KLK15; kallikrein 15 [EC:3.4.21.-]
  K01339 KLK16; g-renin [EC:3.4.21.54]
  K20137 BX; venombin A [EC:3.4.21.74]
  K24791 C1RL; complement C1r subcomponent-like protein [EC:3.4.21.-]
  K03992 MASP1; mannan-binding lectin serine protease 1 [EC:3.4.21.-]
  K03993 MASP2; mannan-binding lectin serine protease 2 [EC:3.4.21.104]
  K01330 C1R; complement component 1, r subcomponent [EC:3.4.21.41]
  K01331 C1S; complement component 1, s subcomponent [EC:3.4.21.42]
  K01332 C2; complement component 2 [EC:3.4.21.43]
  K01335 CFB; complement factor B [EC:3.4.21.47]
  K01334 CFD; complement factor D [EC:3.4.21.46]
  K01333 CFI; complement factor I [EC:3.4.21.45]
  K29073 SNK; serine protease snk [EC:3.4.21.-]
  K29074 EA; serine protease ea [EC:3.4.21.-]
  K24132 Sp7; serine protease 7 [EC:3.4.21.-]
  K01313 F2; coagulation factor II (thrombin) [EC:3.4.21.5]
  K01320 F7; coagulation factor VII [EC:3.4.21.21]
  K01321 F9; coagulation factor IX (Christmas factor) [EC:3.4.21.22]
  K01314 F10; coagulation factor X [EC:3.4.21.6]
  K01323 F11; coagulation factor XI [EC:3.4.21.27]
  K01328 F12; coagulation factor XII (Hageman factor) [EC:3.4.21.38]
  K01344 PROC; protein C (activated) [EC:3.4.21.69]
  K22079 E3.4.21.84; limulus clotting factor C [EC:3.4.21.84]
  K22080 E3.4.21.85; limulus clotting factor B [EC:3.4.21.85]
  K20753 E3.4.21.86; limulus clotting enzyme [EC:3.4.21.86]
  K01317 ACR; acrosin [EC:3.4.21.10]
  K08665 HPN; hepsin [EC:3.4.21.106]
  K24133 Sb; serine proteinase stubble [EC:3.4.21.-]
  K09631 HGFAC; hepatocyte growth factor activator [EC:3.4.21.-]
  K01343 PLAT; tissue plasminogen activator [EC:3.4.21.68]
  K01348 PLAU; urokinase plasminogen activator [EC:3.4.21.73]
  K01315 PLG; plasminogen [EC:3.4.21.7]
  K09633 TMPRSS2; transmembrane protease serine 2 [EC:3.4.21.122]
  K09634 TMPRSS3; transmembrane protease serine 3 [EC:3.4.21.-]
  K09635 TMPRSS4; transmembrane protease serine 4 [EC:3.4.21.-]
  K09636 TMPRSS5; transmembrane protease serine 5 [EC:3.4.21.-]
  K09637 TMPRSS6; transmembrane protease serine 6 [EC:3.4.21.-]
  K09638 TMPRSS7; transmembrane protease serine 7 [EC:3.4.21.-]
  K09639 TMPRSS8; transmembrane protease serine 8 [EC:3.4.21.-]
  K09640 TMPRSS9; transmembrane protease serine 9 [EC:3.4.21.-]
  K09750 TMPRSS11A; transmembrane protease serine 11A [EC:3.4.21.-]
  K09751 TMPRSS11B; transmembrane protease serine 11B [EC:3.4.21.-]
  K14359 TMPRSS11C; transmembrane protease serine 11C [EC:3.4.21.-]
  K09641 TMPRSS11D; transmembrane protease serine 11D [EC:3.4.21.-]
  K09642 TMPRSS11E; transmembrane protease serine 11E [EC:3.4.21.-]
  K09752 TMPRSS11F; transmembrane protease serine 11F [EC:3.4.21.-]
  K18769 TMPRSS11G; transmembrane protease serine 11G [EC:3.4.21.-]
  K09643 TMPRSS13, TMPRSS11; transmembrane protease serine 13
  K09632 CTRL; chymotrypsin-like protease [EC:3.4.21.-]
  K04775 ydgD; protease YdgD [EC:3.4.21.-]
  K08670 ST14, PRSS14; suppressor of tumorigenicity protein 14 [EC:3.4.21.109]
  K20671 PSH; serine protease persephone [EC:3.4.21.-]
  K23489 SVH1, Teq; HGF/MSP/plasminogen-like protein
  K20672 SPE; spatzle-processing enzyme [EC:3.4.21.-]
  K20673 GRASS; gram-positive specific serine protease [EC:3.4.21.-]
  K29079 BAEE; CLIP domain-containing serine protease HP8 [EC:3.4.21.-]
  K20674 MODSP; modular serine protease [EC:3.4.21.-]
  K28162 vesA; VesA peptidase
  K28163 vesB; VesB peptidase
  K28164 vesC; VesC peptidase
  K24665 AZU1; azurocidin
  K16142 HP; haptoglobin
  K23441 MST1; hepatocyte growth factor-like protein
  K09644 LPA; apolipoprotein(a) [EC:3.4.21.-]
  K20675 SPIRIT; serine protease immune response integrator
  K29108 MP1; melanization protease 1 [EC:3.4.21.-]
  K20677 HAYAN; serine protease Hayan [EC:3.4.21.-]
  K20676 SPHEROIDE; spheroide [EC:3.4.21.-]
  K01318 sspA; glutamyl endopeptidase [EC:3.4.21.19]
  K04771 degP, htrA; serine protease Do [EC:3.4.21.107]
  K04772 degQ, hhoA; serine protease DegQ [EC:3.4.21.-]
  K04691 hhoB, degS; serine protease DegS [EC:3.4.21.-]
  K08784 HTRA1, PRSS11; HtrA serine peptidase 1 [EC:3.4.21.-]
  K08669 HTRA2, PRSS25; HtrA serine peptidase 2 [EC:3.4.21.108]
  K08785 HTRA3; HtrA serine peptidase 3 [EC:3.4.21.-]
  K08786 HTRA4; HtrA serine peptidase 4 [EC:3.4.21.-]
  K23012 TYSND1; peroxisomal leader peptide-processing protease [EC:3.4.21.-]
  K25895 DEGP1; protease Do-like 1, chloroplastic [EC:3.4.21.-]
  K25896 DEGP2; protease Do-like 2, chloroplastic [EC:3.4.21.-]
  K25897 DEGP9; protease Do-like 9 [EC:3.4.21.-]
  K08372 pepD; putative serine protease PepD [EC:3.4.21.-]
  K01337 E3.4.21.50; lysyl endopeptidase [EC:3.4.21.50]
  K09627 PRSS23; serine protease 23 [EC:3.4.21.-]
  K22686 NMA111; pro-apoptotic serine protease NMA111 [EC:3.4.21.-]
  K18544 sprA; streptogrisin A [EC:3.4.21.80]
  K18545 sprB; streptogrisin B [EC:3.4.21.81]
  K18546 sprC; streptogrisin C [EC:3.4.21.-]
  K18547 sprD; streptogrisin D [EC:3.4.21.-]
  K18548 sprE; glutamyl endopeptidase II [EC:3.4.21.82]
  K20136 alpha-LP; alpha-lytic endopeptidase [EC:3.4.21.12]
Family S3: togavirin family
  K25929 C; Alphavirus capsid protein [EC:3.4.21.90]
Family S6
  K01347 iga; IgA-specific serine endopeptidase [EC:3.4.21.72]
Family S7: flavivirin family
  K25328 NS3; Flavivirus serine protease NS3 catalytic subunit [EC:3.4.21.91 3.6.1.15 5.6.2.6]
Family S8: subtilisin family
  K01342 aprE; subtilisin [EC:3.4.21.62]
  K13274 wprA; cell wall-associated protease [EC:3.4.21.-]
  K08651 E3.4.21.66; thermitase [EC:3.4.21.66]
  K13276 bpr; bacillopeptidase F [EC:3.4.21.-]
  K01361 E3.4.21.96; lactocepin [EC:3.4.21.96]
  K08652 C5AP, scpA, scpB; C5a peptidase [EC:3.4.21.110]
  K13275 isp; major intracellular serine protease [EC:3.4.21.-]
  K20754 pstI; aqualysin 1 [EC:3.4.21.111]
  K01336 PRB1; cerevisin [EC:3.4.21.48 3.4.21.-]
  K18549 ALP; oryzin [EC:3.4.21.63]
  K20486 nisP, epiP; lantibiotic leader peptide-processing serine protease [EC:3.4.21.-]
  K08653 MBTPS1; membrane-bound transcription factor site-1 protease [EC:3.4.21.112]
  K01341 KEX2; kexin [EC:3.4.21.61]
  K01349 FURIN, PCSK3; furin [EC:3.4.21.75]
  K01359 PCSK1; proprotein convertase subtilisin/kexin type 1 [EC:3.4.21.93]
  K01360 PCSK2; proprotein convertase subtilisin/kexin type 2 [EC:3.4.21.94]
  K08671 PCSK4; proprotein convertase subtilisin/kexin type 4 [EC:3.4.21.-]
  K08654 PCSK5; proprotein convertase subtilisin/kexin type 5 [EC:3.4.21.-]
  K08672 PCSK6; proprotein convertase subtilisin/kexin type 6 [EC:3.4.21.-]
  K08673 PCSK7; proprotein convertase subtilisin/kexin type 7 [EC:3.4.21.-]
  K13050 PCSK9; proprotein convertase subtilisin/kexin type 9 [EC:3.4.21.-]
  K14645 K14645; serine protease [EC:3.4.21.-]
  K14647 vpr; minor extracellular serine protease Vpr [EC:3.4.21.-]
  K20755 E3.4.21.121; Lys-Lys/Arg-Xaa endopeptidase [EC:3.4.21.121]
  K13277 epr; minor extracellular protease Epr [EC:3.4.21.-]
  K14743 mycP; membrane-anchored mycosin MYCP [EC:3.4.21.-]
  K17734 aprX; serine protease AprX [EC:3.4.21.-]
  K24454 patG; thiazoline dehydrogenase / protease [EC:1.3.3.16 3.4.-.-]
  K25898 CRSP; CO(2)-response secreted protease
  K14644 OSW3, RRT12; subtilase-type proteinase RRT12 [EC:3.4.21.-]
  K01280 TPP2; tripeptidyl-peptidase II [EC:3.4.14.10]
Family S9: prolyl oligopeptidase family
  K01322 PREP; prolyl oligopeptidase [EC:3.4.21.26]
  K08787 STE13; dipeptidyl aminopeptidase Ste13 [EC:3.4.14.-]
  K01278 DPP4, CD26; dipeptidyl-peptidase 4 [EC:3.4.14.5]
  K08655 DPP8; dipeptidyl-peptidase 8 [EC:3.4.14.5]
  K08656 DPP9; dipeptidyl-peptidase 9 [EC:3.4.14.5]
  K01303 APEH; acylaminoacyl-peptidase [EC:3.4.19.1]
  K01282 DAP2; dipeptidyl aminopeptidase B [EC:3.4.14.-]
  K08674 FAP; fibroblast activation protein, alpha [EC:3.4.21.-]
  K01354 ptrB; oligopeptidase B [EC:3.4.21.83]
  K22582 PREPL; prolyl endopeptidase-like [EC:3.4.21.-]
  K18574 ptpA; Xaa-Xaa-Pro tripeptidyl-peptidase [EC:3.4.14.12]
  K13702 ABHD10; abhydrolase domain-containing protein 10 [EC:3.1.1.93]
  K13704 ABHD12; abhydrolase domain-containing protein 12 [EC:3.1.1.23]
  K13705 ABHD12B; abhydrolase domain-containing protein 12B [EC:3.-.-.-]
  K24083 ABHD13; abhydrolase domain-containing protein 13 [EC:3.-.-.-]
  K25824 ABHD16A; abhydrolase domain-containing protein 16A [EC:3.1.1.23 3.1.-.-]
  K25825 ABHD16B; abhydrolase domain-containing protein 16B [EC:3.-.-.-]
  K01076 ABHD17; abhydrolase domain-containing protein 17 [EC:3.1.2.22]
  K13616 AADAC; arylacetamide deacetylase [EC:3.1.1.3]
  K14349 NCEH1, AADACL1; neutral cholesterol ester hydrolase 1 [EC:3.1.1.-]
Family S10
  K13289 CTSA, CPY; cathepsin A (carboxypeptidase C) [EC:3.4.16.5]
  K01288 KEX1; carboxypeptidase D [EC:3.4.16.6]
  K09645 CPVL; vitellogenic carboxypeptidase-like protein [EC:3.4.16.-]
  K09646 SCPEP1; serine carboxypeptidase 1 [EC:3.4.16.-]
  K09757 SCPL8, SNG1; serine carboxypeptidase-like 8 [EC:3.4.16.- 2.3.1.92]
  K09756 SCPL19, SNG2; serine carboxypeptidase-like 19 [EC:3.4.16.- 2.3.1.91]
  K16296 SCPL-I; serine carboxypeptidase-like clade I [EC:3.4.16.-]
  K16297 SCPL-II; serine carboxypeptidase-like clade II [EC:3.4.16.-]
  K16298 SCPL-IV; serine carboxypeptidase-like clade IV [EC:3.4.16.-]
Family S11: D-Ala-D-Ala carboxypeptidase A family
  K07258 dacC, dacA, dacD; serine-type D-Ala-D-Ala carboxypeptidase (penicillin-binding protein 5/6) [EC:3.4.16.4]
  K07262 pbpG; serine-type D-Ala-D-Ala endopeptidase (penicillin-binding protein 7) [EC:3.4.21.-]
Family S12: D-Ala-D-Ala carboxypeptidase B family
  K17382 LACTB; serine beta-lactamase-like protein LACTB, mitochondrial
  K26579 clbP; colibactin biosynthesis peptidase
  K18988 ampH; serine-type D-Ala-D-Ala carboxypeptidase/endopeptidase [EC:3.4.16.4 3.4.21.-]
  K21469 pbp4b; serine-type D-Ala-D-Ala carboxypeptidase [EC:3.4.16.4]
Family S13: D-Ala-D-Ala peptidase C family
  K07259 dacB; serine-type D-Ala-D-Ala carboxypeptidase/endopeptidase (penicillin-binding protein 4) [EC:3.4.16.4 3.4.21.-]
Family S14: ClpP endopeptidase family
  K01358 clpP, CLPP; ATP-dependent Clp protease, protease subunit [EC:3.4.21.92]
Family S15
  K01281 pepX; X-Pro dipeptidyl-peptidase [EC:3.4.14.11]
Family S16: lon protease family
  K01338 lon; ATP-dependent Lon protease [EC:3.4.21.53]
  K08675 LONP1, PRSS15, PIM1; ATP-dependent Lon protease [EC:3.4.21.53]
  K04076 lonB; ATP-dependent Lon protease [EC:3.4.21.53]
  K04770 lonH; Lon-like ATP-dependent protease [EC:3.4.21.-]
  K07177 K07177; Lon-like protease
Family S21: assemblin family
  K25930 assemblin; Herpesviridae assemblin [EC:3.4.21.97]
  K21078 UL80; Cytomegalovirus capsid scaffolding protein [EC:3.4.21.97]
  K26507 BVRF2; Lymphocryptovirus capsid scaffolding protein [EC:3.4.21.97]
Family S24: LexA family
  K01356 lexA; repressor LexA [EC:3.4.21.88]
  K03503 umuD; DNA polymerase V [EC:3.4.21.-]
Family S26: signal peptidase I family
  K03100 lepB; signal peptidase I [EC:3.4.21.89]
  K13280 SEC11, sipW; signal peptidase I [EC:3.4.21.89]
  K09647 IMP1; mitochondrial inner membrane protease subunit 1 [EC:3.4.21.-]
  K09648 IMP2; mitochondrial inner membrane protease subunit 2 [EC:3.4.21.-]
Family S28
  K01285 PRCP; lysosomal Pro-X carboxypeptidase [EC:3.4.16.2]
  K01276 DPP7; dipeptidyl-peptidase II [EC:3.4.14.2]
  K09649 PRSS16; thymus-specific serine protease [EC:3.4.-.-]
Family S31
  K26798 NS3; Bovine viral diarrhea virus 1 serine protease NS3 [EC:3.4.21.113 3.6.1.15 5.6.2.6]
Family S32
  K26799 Nsp4; Equine arterivirus serine peptidase [EC:3.4.21.114]
Family S33
  K01259 pip; proline iminopeptidase [EC:3.4.11.5]
  K13698 ABHD4; abhydrolase domain-containing protein 4
  K13699 ABHD5, CGI-58; abhydrolase domain-containing protein 5 [EC:2.3.1.51]
  K13700 ABHD6; abhydrolase domain-containing protein 6 [EC:3.1.1.23]
  K13701 ABHD8; abhydrolase domain-containing protein 8
  K13703 ABHD11; abhydrolase domain-containing protein 11
  K13706 ABHD14; [protein]-L-lysine N-acetyltransferase [EC:2.3.1.338]
  K28996 LPX1; peroxisomal membrane protein LPX1 [EC:3.1.1.-]
  K01253 EPHX1; microsomal epoxide hydrolase [EC:3.3.2.9]
  K08726 EPHX2; soluble epoxide hydrolase / lipid-phosphate phosphatase [EC:3.3.2.10 3.1.3.76]
  K22368 EPHX3; epoxide hydrolase 3 [EC:3.3.2.10]
  K22369 EPHX4; epoxide hydrolase 4 [EC:3.3.-.-]
  K27108 ephA_B; epoxide hydrolase A/B [EC:3.3.2.-]
  K01054 MGLL; acylglycerol lipase [EC:3.1.1.23]
  K13617 PPME1; protein phosphatase methylesterase 1 [EC:3.1.1.89]
Family S41: C-terminal processing peptidase family
  K03797 E3.4.21.102, prc, ctpA; carboxyl-terminal processing protease [EC:3.4.21.102]
  K23911 RBP3; retinol-binding protein 3
  K08676 tri; tricorn protease [EC:3.4.21.-]
Family S45
  K01434 pac; penicillin G amidase [EC:3.5.1.11]
  K12748 gca; glutaryl-7-aminocephalosporanic-acid acylase [EC:3.5.1.93]
Family S49: protease IV family
  K04773 sppA; protease IV [EC:3.4.21.-]
  K04774 sohB; serine protease SohB [EC:3.4.21.-]
  K21511 C; Enterobacteria phage capsid assembly protease [EC:3.4.21.-]
Family S50
  K26800 VP4; Infectious pancreatic necrosis birnavirus Vp4 peptidase [EC:3.4.21.115]
Family S51
  K05995 pepE; dipeptidase E [EC:3.4.13.21]
  K13282 cphB; cyanophycinase [EC:3.4.15.6]
Family S53
  K05998 E3.4.21.100; pseudomonalisin [EC:3.4.21.100]
  K05999 E3.4.21.101; xanthomonalisin [EC:3.4.21.101]
  K01279 TPP1, CLN2; tripeptidyl-peptidase I [EC:3.4.14.9]
  K08677 kscP, scpA; kumamolisin [EC:3.4.21.123]
  K20756 E3.4.21.103; physarolisin [EC:3.4.21.103]
Family S54: Rhomboid family
  K23461 RHO; rhomboid [EC:3.4.21.105]
  K02857 RHBDL1_2_3; rhomboid-related protein 1/2/3 [EC:3.4.21.105]
  K09651 RHBDD1, RHBDL4; rhomboid-related protein 4 [EC:3.4.21.105]
  K09652 RHBDD2, RHBDL7; rhomboid domain-containing protein 2
  K09650 PARL, PSARL, PCP1; rhomboid-like protein [EC:3.4.21.105]
  K19225 gluP; rhomboid protease GluP [EC:3.4.21.105]
  K02441 glpG; rhomboid protease GlpG [EC:3.4.21.105]
  K27605 RBL; rhomboid-like protein, plant [EC:3.4.21.105]
  K28166 ydcA; rhomboid protease YdcA [EC:3.4.21.-]
  K28165 rrtA; rhombosortase
  K28366 rho1; rhomboid family protease [EC:3.4.21.105]
  K07059 rho2; rhomboid family protease [EC:3.4.21.105]
Family S55: SpoIVB peptidase family
  K06399 spoIVB; stage IV sporulation protein B [EC:3.4.21.116]
Family S62
  K19390 PA; Influenza virus polymerase acidic protein
Family S66
  K01297 ldcA; muramoyltetrapeptide carboxypeptidase [EC:3.4.17.13]
Family S77: phage prohead processing peptidase family
  K26761 gp21; Straboviridae prohead core protein protease [EC:3.4.-.-]
Family S78
  K06904 GP4; Escherichia/Staphylococcus phage prohead protease
  K27768 T5.150; Demerecviridae prohead protease [EC:3.4.21.-]

Threonine peptidases:
Family T1: proteasome family
  K02730 PSMA6; 20S proteasome subunit alpha 1 [EC:3.4.25.1]
  K02726 PSMA2; 20S proteasome subunit alpha 2 [EC:3.4.25.1]
  K02728 PSMA4; 20S proteasome subunit alpha 3 [EC:3.4.25.1]
  K02731 PSMA7; 20S proteasome subunit alpha 4 [EC:3.4.25.1]
  K02729 PSMA5; 20S proteasome subunit alpha 5 [EC:3.4.25.1]
  K02725 PSMA1; 20S proteasome subunit alpha 6 [EC:3.4.25.1]
  K02727 PSMA3; 20S proteasome subunit alpha 7 [EC:3.4.25.1]
  K03432 psmA, prcA; proteasome alpha subunit [EC:3.4.25.1]
  K02738 PSMB6; 20S proteasome subunit beta 1 [EC:3.4.25.1]
  K02739 PSMB7; 20S proteasome subunit beta 2 [EC:3.4.25.1]
  K02735 PSMB3; 20S proteasome subunit beta 3 [EC:3.4.25.1]
  K02734 PSMB2; 20S proteasome subunit beta 4 [EC:3.4.25.1]
  K02737 PSMB5; 20S proteasome subunit beta 5 [EC:3.4.25.1]
  K02732 PSMB1; 20S proteasome subunit beta 6 [EC:3.4.25.1]
  K02736 PSMB4; 20S proteasome subunit beta 7 [EC:3.4.25.1]
  K02740 PSMB8, LMP7; 20S proteasome subunit beta 8 [EC:3.4.25.1]
  K02741 PSMB9, LMP2; 20S proteasome subunit beta 9 [EC:3.4.25.1]
  K02733 PSMB10, MECL1; 20S proteasome subunit beta 10 [EC:3.4.25.1]
  K03433 psmB, prcB; proteasome beta subunit [EC:3.4.25.1]
  K01419 hslV, clpQ; ATP-dependent HslUV protease, peptidase subunit HslV [EC:3.4.25.2]
Family T2
  K13051 ASRGL1, iaaA; L-asparaginase / beta-aspartyl-peptidase [EC:3.5.1.1 3.4.19.5]
  K08657 TASP1; taspase, threonine aspartase, 1 [EC:3.4.25.-]
Family T3: gamma-glutamyltransferase family
  K00681 ggt; gamma-glutamyltranspeptidase / glutathione hydrolase [EC:2.3.2.2 3.4.19.13]
  K22602 hpxW; oxamate amidohydrolase [EC:3.5.1.126]
  K18592 GGT1_5, CD224; gamma-glutamyltranspeptidase / glutathione hydrolase / leukotriene-C4 hydrolase [EC:2.3.2.2 3.4.19.13 3.4.19.14]

Peptidases of unknown catalytic type:
Family U32
  K08303 prtC, trhP; U32 family peptidase [EC:3.4.-.-]
  K24847 rlhA; 23S rRNA 5-hydroxycytidine C2501 synthase
  K24845 ubiV; 2-(all-trans-polyprenyl)phenol 6-hydroxylase (prephenate) UbiV [EC:1.97.1.15]
  K24844 ubiU; 2-(all-trans-polyprenyl)phenol 6-hydroxylase (prephenate) UbiU [EC:1.97.1.15]
Family U62
  K03592 pmbA; PmbA protein
  K03568 tldD; TldD protein

Peptidase inhibitors:
Family I1: Kazal family
  K23417 SPINK1; serine protease inhibitor Kazal-type 1
  K23418 SPINK2; serine protease inhibitor Kazal-type 2
  K23419 SPINK4; serine protease inhibitor Kazal-type 4
  K23420 SPINK5; serine protease inhibitor Kazal-type 5
  K23603 SPINK6_7_9; serine protease inhibitor Kazal-type 6/7/9
  K23604 SPINK8; serine protease inhibitor Kazal-type 8
  K23606 SPINK10_11; serine protease inhibitor Kazal-type 10/11
  K19924 SPINK13; serine protease inhibitor Kazal-type 13
  K23613 SPINK14; serine protease inhibitor Kazal-type 14
  K23615 SPIK5; ovoinhibitor
  K23614 SPIK7; ovomucoid
  K04661 FST; follistatin
  K23912 FSTL1; follistatin-related protein 1
  K23913 FSTL3; follistatin-related protein 3
  K23914 FSTL4; follistatin-related protein 4
  K23915 FSTL5; follistatin-related protein 5
  K23607 TMEFF1; tomoregulin-1
  K23608 TMEFF2; tomoregulin-2
Family I2: Kunitz - BPTI family
  K23620 AMBP; protein AMBP
  K15619 SPINT1; Kunitz-type protease inhibitor 1
  K23421 SPINT2; Kunitz-type protease inhibitor 2
  K23422 SPINT3; Kunitz-type protease inhibitor 3
  K23423 SPINT4; Kunitz-type protease inhibitor 4
  K03909 TFPI; tissue factor pathway inhibitor
  K23087 TFPI2; tissue factor pathway inhibitor 2
  K04520 APP; amyloid beta A4 protein
  K08117 APLP2; amyloid-like protein 2
  K23621 WFIKKN; WAP, Kazal, immunoglobulin, Kunitz and NTR domain-containing protein
  K23622 EPPIN; eppin
  K23623 WFDC8; WAP four-disulfide core domain protein 8
  K23624 PAPLN; papilin
  K23619 COL28A; collagen type XXVIII alpha
Family I3: Kunitz - P family
  K29347 KTI; Kunitz trypsin inhibitor
Family I4: serpin family
  K03984 SERPINA1, AAT; alpha-1-antitrypsin
  K03913 SERPINA5, PCI; protein C inhibitor
  K20734 SERPINA7, TBG; thyroxine-binding globulin
  K09821 AGT, SERPINA8; angiotensinogen
  K04525 SERPINA; serpin A
  K23425 SERPINB1; leukocyte elastase inhibitor
  K19821 SERPINB2, PAI2; plasminogen activator inhibitor 2
  K10139 SERPINB5; serpin B5
  K13964 SERPINB7; serpin B7
  K13965 SERPINB8; serpin B8
  K13966 SERPINB11_12; serpin B11/12
  K13963 SERPINB; serpin B
  K03911 SERPINC1, AT3; antithrombin III
  K03912 SERPIND1, HCF2; heparin cofactor II
  K03982 SERPINE1, PAI1; plasminogen activator inhibitor 1
  K16643 SERPINE2; glia-derived nexin
  K23429 SERPINE3; serpin E3
  K19614 SERPINF1, PEDF; pigment epithelium-derived factor
  K03983 SERPINF2, AAP; alpha-2-antiplasmin
  K04001 SERPING1, C1INH; C1 inhibitor
  K09501 SERPINH1, HSP47; serpin peptidase inhibitor, clade H, member 1
  K23412 SERPINI1; neuroserpin
  K23430 SERPINI2; serpin I2
  K20698 NEC; necrotic
  K25943 K2L; Orthopoxvirus serine proteinase inhibitor 3
Family I8: Ascaris family
  K29348 ACP62F; accessory gland protein Acp62F
  K03900 VWF; von Willebrand factor
  K10955 MUC2; mucin-2
  K13908 MUC5; mucin-5
  K22023 MUC6_19; mucin-6/19
  K29349 FCGBP; IgGFc-binding protein
  K24831 ZAN; zonadhesin
Family I11: ecotin family
  K08276 eco; ecotin
Family I17: WAP-type family
  K23635 WFDC1; WAP four-disulfide core domain protein 1
  K23636 WFDC2; WAP four-disulfide core domain protein 2
  K23637 WFDC3; WAP four-disulfide core domain protein 3
  K23638 SLPI, WFDC4; antileukoproteinase
  K23639 WFDC5; WAP four-disulfide core domain protein 5
  K23640 WFDC6; WAP four-disulfide core domain protein 6
  K23641 WFDC12; WAP four-disulfide core domain protein 12
  K23642 PI3, WFDC14; elafin
  K23413 ANOS1, KAL1, WFDC19; anosmin-1
Family I25: cystatin family
  K13907 CSTA_B; cystatin-A/B
  K13897 CST1; cystatin-SN
  K13898 CST2; cystatin-SA
  K13899 CST3; cystatin-C
  K13900 CST4; cystatin-S
  K13901 CST5; cystatin-D
  K13902 CST6; cystatin-M
  K13903 CST7; cystatin-F
  K13904 CST8; cystatin-8
  K13905 CST9; cystatin-9
  K13906 CST11; cystatin-11
  K03898 KNG, BK; kininogen
  K23409 AHSG, FETUA; alpha-2-HS-glycoprotein
  K23410 HRG; histidine-rich glycoprotein
  K23411 FETUB; fetuin-B
Family I27: calpastatin family
  K04281 CAST; calpastatin
Family I32: IAP family
  K12807 NAIP, BIRC1; baculoviral IAP repeat-containing protein 1
  K16060 BIRC2_3; baculoviral IAP repeat-containing protein 2/3
  K04725 XIAP, BIRC4; E3 ubiquitin-protein ligase XIAP [EC:2.3.2.27]
  K08731 BIRC5; baculoviral IAP repeat-containing protein 5
  K10586 BIRC6, BRUCE; baculoviral IAP repeat-containing protein 6 (apollon) [EC:2.3.2.23]
  K16061 BIRC7_8; baculoviral IAP repeat-containing protein 7/8
Family I34: IA3 family
  K23592 PAI3; protease A inhibitor 3
Family I35: timp family
  K16451 TIMP1; metalloproteinase inhibitor 1
  K22583 TIMP2; metalloproteinase inhibitor 2
  K16866 TIMP3; metalloproteinase inhibitor 3
  K22584 TIMP4; metalloproteinase inhibitor 4
Family I39: alpha2M family
  K03910 A2M; alpha-2-macroglobulin
  K23589 PZP; pregnancy zone protein
  K06530 CD109; CD109 antigen
  K23593 A2ML; alpha-2-macroglobulin-like protein
  K06894 yfhM; alpha-2-macroglobulin
  K03990 C3; complement component 3
  K03989 C4; complement component 4
  K03994 C5; complement component 5
  K27774 CPAMD8; C3 and PZP-like alpha-2-macroglobulin domain-containing protein 8
Family I47: latexin family
  K23594 LXN; latexin
  K23595 RARRES1; retinoic acid receptor responder protein 1
Family I49: proSAAS family
  K23596 PCSK1N; proSAAS
Family I51: IC family
  K06910 PEBP, TFS1; phosphatidylethanolamine-binding protein
Family I57: staphostatin B family
  K23597 sspC; staphostatin B
Family I63
  K10786 PRG2, MBP; bone marrow proteoglycan
  K22244 REG4; regenerating islet-derived protein 4
Family I80
  K23598 iseA; iseA protein
Family I87
  K04087 hflC; modulator of FtsH protease HflC
  K04088 hflK; modulator of FtsH protease HflK
Family I93
  K23599 SZL; secreted Xwnt8 inhibitor sizzled
  K02222 SFRP5; secreted frizzled-related protein 5
  lassification taken and modified from MEROPS
